One subsystem of Staphylococcus aureus N315 (BioModels MODEL2007150001), a genome-scale metabolic model of Staphylococcus aureus: 1 reaction.
The model assigns no subsystems; reactions are grouped by the KEGG pathway of their KEGG reaction, so a group may be only a fragment of its pathway.

- Dihydrotestosterone + Acceptor ⇌ Testosterone + Reduced acceptor in the cytosol. 17beta-Hydroxyandrostan-3-one:(acceptor) delta4-oxidoreductase (EC 1.3.1.22), no gene assigned.

Subsystem: Steroid hormone biosynthesis